Beta-AR-mediated cardiomyocyte contractility
β-Adrenergic receptor signaling in cardiac function and heart failure. Aasakiran Madamanchi. Mcgill J Med. 2007 Jul;10(2):99-104. PMC2323471, F2

β-AR-mediated cardiomyocyte contractility. Agonist binding stimulates β1-AR and results in coupling with and activation of heterotrimeric Gs, which dissociates into GaS and Giβγ subunits. The GaS activates both adenylyl cyclase (AC), which increases intracellular cAMP levels and L-type calcium channel, which allows Ca2+ to enter into cardiomyocytes. The cAMP activates PKA, which phosphorylates (P) several substrates including phospholamban (PLB), L-type Ca2+ channels, troponin I and the cardiac ryanodine receptor (RyR) resulting in increased cardiac contractility and relaxation. In addition to Gs, β2-AR couples to pertussis toxin-sensitive Gi upon agonist binding. Activated-Gi releases Gai subunit, which inhibits AC and Giβγ and activates phospholipase A2 (cPLA2) leading to reduced cardiac contractility. The β1-AR-induced cAMP suppresses the β2-AR/cPLA2 pathway, via PKA. Asterisks denote activated proteins and indicates inhibition.
